MAP2K7 (mitogen-activated protein kinase kinase 7)
Signalling relations curated in SPIKE. Organism: Homo sapiens.

Member of: MKK4/7 (family)
Upstream: LRRK2 activates (+) MAP2K7 by phosphorylation. Shone only In Vitro [Gloeckner 2009, PMID 19302196]
Upstream: MAP3K2 activates (+) MAP2K7 by phosphorylation [Hammaker 2004, PMID 14734742]
Upstream: MAP3K1 activates (+) MAP2K7 by phosphorylation [Dent 2003, PMID 12947395]
Downstream: MAP2K7 activates (+) MAPK8 by phosphorylation [Jin 2005, PMID 15725726]
Downstream: MAP2K7 activates (+) JNK by phosphorylation [Harper SJ 2001, PMID 11369511]
Interacts with: ALK (Y2H) [PMID 17145710]; MAPK8 (Y2H) [PMID 17145710]; ARR3 (IP) [PMID 16169070]; KLHL8 (IP) [PMID 16713569]; MAP3K7 (IP) [PMID 17110930]; MAPK8IP1 [PMID 16840345]; MAP3K5 (IP) [PMID 17110930]; MAP3K1 (IP) [PMID 17110930]; TRIB3 (Y2H) [PMID 15299019, 17145710]; CFLAR (IP) [PMID 17110930]